One subsystem of Curated model of A. baumannii AB5075 (BioModels MODEL2406250009), a genome-scale metabolic model of Acinetobacter baumannii AB5075: 9 reactions and 9 genes.
The model assigns no subsystems; reactions are grouped by the KEGG pathway of their KEGG reaction, so a group may be only a fragment of its pathway.

1. Aspartate kinase, EC 2.7.2.4
   L-Aspartate + ATP ⇌ 4-Phospho-L-aspartate + ADP  (cytosol)
   Genes: ABUW_2749
   Rhea 23776, 23777; KEGG R00480; MetaNetX MNXR96085

2. Aspartate-semialdehyde dehydrogenase, EC 1.2.1.11
   L-Aspartate 4-semialdehyde + NADP+ + Phosphate ⇌ 4-Phospho-L-aspartate + H+ + NADPH  (cytosol)
   Genes: ABUW_3451
   Rhea 24284, 24285; KEGG R02291; MetaNetX MNXR96039

3. Homoserine dehydrogenase (NADPH), EC 1.1.1.3
   L-Homoserine + NADP+ ⇌ L-Aspartate 4-semialdehyde + H+ + NADPH  (cytosol)
   Genes: ABUW_2120
   Rhea 15761, 15762; KEGG R01775; MetaNetX MNXR100734

4. Succinyl-diaminopimelate desuccinylase, EC 3.5.1.18
   H2O + N-Succinyl-LL-2,6-diaminoheptanedioate → LL-2,6-Diaminoheptanedioate + Succinate  (cytosol)
   Genes: ABUW_0686
   Rhea 22608, 22609; KEGG R02734; MetaNetX MNXR104300

5. Diaminopimelate epimerase, EC 5.1.1.7
   LL-2,6-Diaminoheptanedioate ⇌ Meso-2,6-Diaminoheptanedioate  (cytosol)
   Genes: ABUW_0954
   Rhea 15393, 15394; KEGG R02735; MetaNetX MNXR97143

6. Diaminopimelate decarboxylase, EC 4.1.1.20
   Meso-2,6-Diaminoheptanedioate + H+ → CO2 + L-Lysine  (cytosol)
   Genes: ABUW_0953
   Rhea 15101, 15102; KEGG R00451; MetaNetX MNXR97141

7. Tetrahydrodipicolinate succinylase, EC 2.3.1.117
   H2O + Succinyl-CoA + 2,3,4,5-Tetrahydrodipicolinate → CoA + N-Succinyl-2-L-amino-6-oxoheptanedioate  (cytosol)
   Genes: ABUW_1014
   Rhea 17325, 17326; KEGG R04365; MetaNetX MNXR104806

8. Succinyldiaminopimelate transaminase, EC 2.6.1.17
   2-Oxoglutarate + N-Succinyl-LL-2,6-diaminoheptanedioate ⇌ L-Glutamate + N-Succinyl-2-L-amino-6-oxoheptanedioate  (cytosol)
   Genes: ABUW_0351 or ABUW_2352
   Rhea 11960, 11961; KEGG R04475; MetaNetX MNXR104301

9. 2 aminoadipate transaminase, EC 2.6.1.39
   L-Glutamate + 2 Oxoadipate ⇌ 2-Oxoglutarate + L 2 Aminoadipate  (cytosol)
   Rhea 12601, 12602; KEGG R01939; MetaNetX MNXR95160

Genes: ABUW_3451, ABUW_2749, ABUW_0953, ABUW_0954, ABUW_2120, ABUW_0686, ABUW_0351, ABUW_2352, ABUW_1014

Subsystem: Lysine biosynthesis